B3GALT5 (Homo sapiens): relations recorded in KEGG
The pairs below are inferred automatically from reactions and complexes. Any citations are for those, not for the pair itself.

B3GALT5 catalyses a step that follows the step catalysed by B3GLCT; B4GALT5; ENTPD3; EXTL3; GBGT1; GCNT3; GCNT4; GXYLT1; GYS2; LFNG; MGAT5B; OGT; PLOD3; PNPT1; POGLUT1; POMGNT1.
B3GALT5 catalyses a step that precedes the step catalysed by AK3; B3GLCT; B4GALT5; ENTPD3; ENTPD5; EXTL3; GBGT1; GCNT3 [PMID 10212226, 35508452]; GCNT4; GXYLT1; LFNG; MGAT5B; OGT; PLOD3; PNPT1; POGLUT1; POMGNT1.